Left side:
- 4-hydroxybenzoate: CHEBI:17879; formula C7H5O3, charge -1; SMILES O=C([O-])c1ccc(O)cc1
- NADPH [NADPH(4−)]: CHEBI:57783; formula C21H26N7O17P3, charge -4; SMILES NC(=O)C1=CN([C@@H]2O[C@H](COP(=O)([O-])OP(=O)([O-])OC[C@H]3O[C@@H](n4cnc5c(N)ncnc54)[C@H](OP(=O)([O-])[O-])[C@@H]3O)[C@@H](O)[C@H]2O)C=CC1
- ATP [ATP(4−)]: CHEBI:30616; formula C10H12N5O13P3, charge -4; SMILES Nc1ncnc2c1ncn2[C@@H]1O[C@H](COP(=O)([O-])OP(=O)([O-])OP(=O)([O-])[O-])[C@@H](O)[C@H]1O
- H(+) [hydron]: CHEBI:15378; formula H, charge 1; SMILES [H+]
Right side:
- 4-hydroxybenzaldehyde: CHEBI:17597; formula C7H6O2, charge 0; SMILES O=Cc1ccc(O)cc1
- AMP [adenosine 5'-monophosphate(2−)]: CHEBI:456215; formula C10H12N5O7P, charge -2; SMILES Nc1ncnc2c1ncn2[C@@H]1O[C@H](COP(=O)([O-])[O-])[C@@H](O)[C@H]1O
- diphosphate [diphosphate(3−)]: CHEBI:33019; formula HO7P2, charge -3; SMILES O=P([O-])([O-])OP(=O)([O-])O
- NADP(+) [NADP(3−)]: CHEBI:58349; formula C21H25N7O17P3, charge -3; SMILES NC(=O)c1ccc[n+]([C@@H]2O[C@H](COP(=O)([O-])OP(=O)([O-])OC[C@H]3O[C@@H](n4cnc5c(N)ncnc54)[C@H](OP(=O)([O-])[O-])[C@@H]3O)[C@@H](O)[C@H]2O)c1
Reaction SMILES (left to right): O=C([O-])C1=CC=C(O)C=C1.NC1=NC=NC2=C1N=CN2[C@@H]1O[C@H](COP(=O)([O-])OP(=O)([O-])OP(=O)([O-])[O-])[C@@H](O)[C@H]1O.NC(=O)C1=CN([C@@H]2O[C@H](COP(=O)([O-])OP(=O)([O-])OC[C@H]3O[C@@H](N4C=NC5=C4N=CN=C5N)[C@H](OP(=O)([O-])[O-])[C@@H]3O)[C@@H](O)[C@H]2O)C=CC1.[H+]>>[H]C(=O)C1=CC=C(O)C=C1.NC1=NC=NC2=C1N=CN2[C@@H]1O[C@H](COP(=O)([O-])[O-])[C@@H](O)[C@H]1O.O=P([O-])([O-])OP(=O)([O-])O.NC(=O)C1=CC=C[N+]([C@@H]2O[C@H](COP(=O)([O-])OP(=O)([O-])OC[C@H]3O[C@@H](N4C=NC5=C4N=CN=C5N)[C@H](OP(=O)([O-])[O-])[C@@H]3O)[C@@H](O)[C@H]2O)=C1
Status: approved, chemically balanced.

Enzymes curated in Swiss-Prot (1 proteins, 1 organisms):
- Neurospora crassa (strain ATCC 24698 / 74-OR23-1A / CBS 708.71 / DSM 1257 / FGSC 987): NCU05000, Carboxylic acid reductase (Q7RW48; physiological direction left-to-right; experimental; PMID:27917101)

Literature: PMID:27917101

These participants make up RHEA:68896: 4-hydroxybenzoate + NADPH + ATP + H(+) = 4-hydroxybenzaldehyde + AMP + diphosphate + NADP(+)
Gene Ontology function: GO:0047683 aryl-aldehyde dehydrogenase (NADP+) activity
Specific form of: an aromatic aldehyde + AMP + diphosphate + NADP(+) = an aromatic carboxylate + NADPH + ATP + H(+) (RHEA:19229)
